Compound: Isomethiozin
KEGG compound C19107

Properties:
- Formula: C12H20N4OS
- Exact mass: 268.1358
- Mol weight: 268.38

Classification:
- Pesticides > Obsolete pesticides > Herbicides > Others

Cross-references:
- CAS: 57052-04-7
- PubChem: 124489779
